A biochemical reaction

Equation:
2 (R)-Torosachrysone + Hydrogen peroxide <=> Phlegmacin + 2 H2O

Compounds:
H2O (C00001, H2O)
Hydrogen peroxide (C00027, H2O2)
(R)-Torosachrysone (C22984)
Phlegmacin (C22985)

Name of this reaction: (R)-torosachrysone:hydrogen-peroxide oxidoreductase (phlegmacin-forming)
KEGG reaction R13491

Enzymes:
torosachrysone 7,10'-coupling peroxygenase (EC 1.11.2.7)
